UBAC1 (UBA domain containing 1)
Signalling relations curated in SPIKE. Organism: Homo sapiens.

- Interacts with: EIF4EBP1 (Y2H) [PMID 17145710, 17353931]; MCTS1 (Y2H) [PMID 17145710, 17353931]; IQGAP2 (IP) [PMID 17353931]; EIF1B (Y2H) [PMID 17145710]; EID1 (Y2H) [PMID 17145710, 17353931]; CPSF6 (IP) [PMID 16189514, 16713569]; DAZAP2 (IP) [PMID 16189514, 16713569]; MYH2 (IP) [PMID 17353931]; DSP (IP) [PMID 17353931]; MED7 (Y2H) [PMID 17145710, 17353931]; RNF123 (IP) [PMID 17353931]